Organism: Bos taurus
Type: enzyme
EC: 3.6.1.28
General function: Involved in adenylate cyclase activity
Specific function: Hydrolase highly specific for thiamine triphosphate (ThTP).

## Reactions
Thiamin triphosphate + Water => Thiamine pyrophosphate + Hydrogen phosphate

## Associated metabolites
Thiamin triphosphate

Protein: Thiamine-triphosphatase (gene THTPA, UniProt Q8MKF1, BMDBP01243)